Proposed regulation pattern of betaine, choline, and TMAO in (A) patients with chronic kidney disease (CKD); (B) CKD-protected, hibernating, free-ranging brown bears; and (C) CKD-prone carnivorous felids, e.g
Insights in the regulation of trimetylamine N-oxide production using a comparative biomimetic approach suggest a metabolic switch in hibernating bears. Thomas Ebert, et al. Sci Rep. 2020;10:20323. PMC7684304, Figure 1

Proposed regulation pattern of betaine, choline, and TMAO in (A) patients with chronic kidney disease (CKD); (B) CKD-protected, hibernating, free-ranging brown bears; and (C) CKD-prone carnivorous felids, e.g. tigers. In patients with CKD (A), high levels of trimethylamine (TMA) N-oxide (TMAO) and choline are detectable, whereas betaine levels are low. Dietary intake of phosphatidyl-choline, betaine, TMA, TMAO, and L-Carnitine contribute to circulating metabolite levels. Gut microbiota can metabolize choline and L-Carnitine to TMA. After intestinal uptake of TMA, hepatic flavin-containing monooxygenases (FMOs) convert TMA into TMAO which exerts adverse cardiometabolic effects. TMAO levels in CKD are especially elevated due to an increased microbial TMA conversion (i.e. gut microbiota dysbiosis), as well as a reduced renal excretion of TMAO. In hibernating, free-ranging brown bears (B), there is no food intake and betaine, choline, and TMAO are endogenously produced. Based on our data, we propose a metabolic switch favouring betaine rather than TMAO synthesis due to increased betaine conversion from choline and reduced gut microbiota-caused TMA production. In carnivorous animals, e.g. tigers (C), dietary intake of phosphatidylcholine, betaine, TMA, TMAO, and L-Carnitine contribute to circulating metabolite levels. Similar to patients with CKD, a metabolic switch favours TMA production by gut microbiota resulting in high TMAO levels that might be involved in the high CKD prevalence of carnivorous felids. Arrow size depicts increased or decreased activation of the respective pathway.

Possible Homo sapiens genes, matched automatically to the figure's text: FBN1, CD36
